Pathway figure: Chemotherapy treatments cause inflammation and mucositis in the intestinal epithelium of cancer patients
Paper: Breast and Gut Microbiota Action Mechanisms in Breast Cancer Pathogenesis and Treatment. Aurora Laborda-Illanes, et al. Cancers (Basel). 2020 Sep;12(9):2465. PMC7565530, F1
Text mining of the figure suggests these Homo sapiens genes: NFKB1, NFKB2, REL, RELA, RELB, IL6, IL1B, TNF, IL12A, IL12B

Caption: Chemotherapy treatments cause inflammation and mucositis in the intestinal epithelium of cancer patients. The cartoon representing a healthy epithelium (A) shows a wide diversity of symbiotic bacteria in the lumen and some inactive immune cells in the lamina propia. Both spaces are separated by a mucosal barrier. When patients are treated with chemotherapy (B), the mucosal barrier is damaged and pathogenic bacteria coexist with symbiotic bacteria in gut microbiota. Then, intestinal epithelial cells suffer DNA damage and tissue injury/cell apoptosis mediated by the increase of Reactive Oxygen Species (ROS) and cytokines signaling cascades. Cells affected by DNA damage release Damage-Associated Molecular Patterns (DAMPs), which together with Pathogen-Associated Molecular Patterns (PAMPs) released by pathogenic bacteria, are recognized by Toll-like receptors (TLRs). This signal is transmitted by the NFκB pathway, leading to the release of cytokines such as IL-1B, which enhance neutrophil/macrophage infiltration. ROS levels are increased in macrophages and neutrophils producing proinflammatory cytokines, tissue injury and apoptosis. On the other hand, B-lymphocytes produce IgA against the pathogenic bacteria. When the mucosal barrier is broken and the tissue injury advances (C), pathogenic bacteria interact with immune cells, increasing ROS production and provoking the activation of TNF- α as well as cytokines production, such as IL-12, also triggering inflammation.
